Organism: Homo sapiens

Regulation collected from pathway and interaction resources:
1. AR (Androgen receptor) regulates transcription of [this gene product] [HTRIdb; PMID 20610535]

Target: DIRC1
Identifier: Q969H9
Protein name: Disrupted in renal carcinoma protein 1